ARPP19: innate immunity interactions
Curated in InnateDB. Organism: Homo sapiens.

- IKBKG interacts with ARPP19 (physical association). protein array, PMID 20098747